Complex: PCNA-CHL12-RFC2-5 complex
Species: Homo sapiens
Database: CORUM
Description: CHL12-RFC2-5 functions as a novel clamp loader protein.
Functions: nucleus; DNA replication
Purification: anti tag coimmunoprecipitation
Reference: PMID 12171929

Subunits (6):
- CHTF18 (chromosome transmission fidelity factor 18): Chromosome transmission fidelity protein 18 homolog
- PCNA (proliferating cell nuclear antigen): Proliferating cell nuclear antigen
- RFC2 (replication factor C subunit 2): Replication factor C subunit 2
- RFC3 (replication factor C subunit 3): Replication factor C subunit 3
- RFC4 (replication factor C subunit 4): Replication factor C subunit 4
- RFC5 (replication factor C subunit 5): Replication factor C subunit 5
